# CLMP
Organism: Homo sapiens
Protein name: CXADR-like membrane protein

Receptors in cell-cell communication lists:
1. JAML (Junctional adhesion molecule-like): listed by Cellinker (via LIANA), NicheNet v2